Causal activity model. Organism: Danio rerio.

1. activity of zfhx4 [mutant phenotype: PMID 40367947]
   is causally upstream of or within cranial skeletal system development [mutant phenotype: PMID 40367947]

2. activity of zfhx4 [mutant phenotype: PMID 40367947]
   is causally upstream of or within swimming behavior [mutant phenotype: PMID 40367947]

Gene products: zfhx4

Model: Cranial skeletal system development enabled by zfhx4 Drer